Caldesmon phosphate (cpd11800) in ModelSEED biochemistry

KEGG C01022

Formed in:
- ATP + Caldesmon <=> ADP + Caldesmon phosphate (rxn06269, EC 2.7.11.17)
Consumed in:
- H2O + Caldesmon phosphate <=> Phosphate + Caldesmon (rxn06270, EC 3.1.3.55)